EHMT2 (euchromatic histone lysine methyltransferase 2)
Homo sapiens, TRRUST v2

Content: regulatory links found by sentence-based text mining and checked by hand

Activated targets (1):
- RUNX3 (RUNX family transcription factor 3): PMID 18850007

Repressed targets (1):
- SIAH1 (siah E3 ubiquitin protein ligase 1): PMID 21847359

Targets, direction not stated (2):
- BIRC5 (baculoviral IAP repeat containing 5): PMID 17124180
- CDKN1A (cyclin dependent kinase inhibitor 1A): PMID 16287849
